MNXR147268: 1-acylglycerol acylhydrolase

Reaction: Glyceride (MNXM733610) + H2O (WATER) = Carboxylic acid (MNXM739620) + glycerol (MNXM89612)
Not balanced or not checked.
EC numbers: 3.1.1.23 (acylglycerol lipase); 3.1.1.79 (hormone-sensitive lipase)

The same reaction in each source database:
- ModelSEED rxn00983 (1-acylglycerol acylhydrolase; Glycerol-ester acylhydrolase; R01351; monoacylglycerol acylhydrolase): H2O + Glyceride = Carboxylic acid + H+ + Glycerol
- ModelSEED rxn15667 (monoacylglycerol acylhydrolase; 1-acylglycerol acylhydrolase; Glycerol-ester acylhydrolase; R07293): H2O + Glyceride = Carboxylic acid + H+ + Glycerol
